Gluconeogenesis in Myxococcus xanthus (strain DK1622)

Class: Carbohydrate biosynthesis

Member: Glucose-6-phosphate isomerase, gene pgi (MXAN_6908), UniProt Q1CX51, EC 5.3.1.9
  alpha-D-glucose 6-phosphate = beta-D-fructose 6-phosphate [RHEA:11816]
  Location: Cytoplasm
  Evidence for the pathway: by sequence model
Member: Triosephosphate isomerase, gene tpiA (MXAN_2817), UniProt Q1D8I9, EC 5.3.1.1
  D-glyceraldehyde 3-phosphate = dihydroxyacetone phosphate [RHEA:18585]
  Location: Cytoplasm
  Evidence for the pathway: by sequence model
